clerodermic acid
Homo sapiens, Comparative Toxicogenomics Database, MeSH C521389

Interactions in context:
- clerodermic acid inhibits the reaction [cobaltous chloride results in increased expression of HIF1A mRNA] (PMID 29960020)

Effects on cell and tissue processes:
- clerodermic acid results in increased apoptotic process, in A549 Cells (PMID 29960020)
- clerodermic acid results in decreased cell growth, in A549 Cells (PMID 29960020)
- clerodermic acid results in increased cellular response to DNA damage stimulus, in A549 Cells (PMID 29960020)
- clerodermic acid results in increased negative regulation of mitotic cell cycle, in A549 Cells (PMID 29960020)
